Pyridoxal 5'-phosphate biosynthesis in Actinobacillus pleuropneumoniae serotype 7 (strain AP76)

Class: Cofactor biosynthesis

Member: Pyridoxal 5'-phosphate synthase subunit PdxS, gene pdxS (APP7_0616), UniProt B3GXB6, EC 4.3.3.6
  aldehydo-D-ribose 5-phosphate + D-glyceraldehyde 3-phosphate + L-glutamine = pyridoxal 5'-phosphate + L-glutamate + phosphate + 3 H2O + H(+) [RHEA:31507]
  Evidence for the pathway: by sequence model
Member: Pyridoxal 5'-phosphate synthase subunit PdxT, gene pdxT (APP7_0617), UniProt B3GXB7, EC 4.3.3.6, 3.5.1.2
  aldehydo-D-ribose 5-phosphate + D-glyceraldehyde 3-phosphate + L-glutamine = pyridoxal 5'-phosphate + L-glutamate + phosphate + 3 H2O + H(+) [RHEA:31507]
  L-glutamine + H2O = L-glutamate + NH4(+) [RHEA:15889]
  Evidence for the pathway: by sequence model
